Abcc2 mouse PMID:22034653
GO-CAM causal activity model. Organism: Mus musculus.

Activities:
1. activity of Abcc2 [mutant phenotype, sequence similarity: PMID 22034653]
   is causally upstream of or within step 2 (glucuronoside transport) [mutant phenotype, sequence similarity: PMID 22034653]

2. glucuronoside transport
   input: ATP [PMID 22034653]
   occurs in: urine [PMID 22034653]

3. activity of Abcc2 [sequence similarity: PMID 22034653]
   is causally upstream of or within step 4 (transmembrane transport) [sequence similarity: PMID 22034653]

4. transmembrane transport
   occurs in: urine [PMID 22034653]
   glucuronide transport

5. activity of Abcc2 [mutant phenotype: PMID 22034653]
   is causally upstream of or within step 6 (glucuronoside transport) [mutant phenotype: PMID 22034653]

6. glucuronoside transport
   occurs in: bile [PMID 22034653]

Gene products: Abcc2